Organism: Escherichia coli K-12
EC: 2.4.1.18

## Function
Involved in 1,4-alpha-glucan branching enzyme activity. Catalyzes the formation of the alpha-1,6-glucosidic linkages in glycogen by scission of a 1,4-alpha-linked oligosaccharide from growing alpha-1,4-glucan chains and the subsequent attachment of the oligosaccharide to the alpha-1,6 position. Has a preference for transferring chains of 5 to 16 glucose units.

## Reactions catalysed
Amylose <=> Glycogen

Enzyme or complex: 1,4-α-glucan branching enzyme (1,4-alpha-glucan-branching enzyme, glgB, UniProt P07762)